NRP2: pathway-derived functional interactions
Reactome functional interaction network. Organism: Homo sapiens.

- NRP2 is acted on by [expression control] CTCF.
- NRP2 is functionally linked, without direction, to [same complex, shared input] FLT1, FLT4, KDR, NRCAM, VEGFA, VEGFC.